BMPR2
Type: protein
Organism: Homo sapiens
Identifier: Q13873
Protein name: Bone morphogenetic protein receptor type-2

Targets:
1. BMPR2 up-regulates ACVR1 by binding. PMID 7791754
2. BMPR2 up-regulates BMPR1A by binding. PMID 7791754
3. BMPR2 up-regulates the activity of BMPR1A by binding. PMID 10712517
4. BMPR2 up-regulates BMPR1B by binding. PMID 10712517
5. BMPR2 up-regulates the activity of BMPR1B by binding. PMID 10712517
6. BMPR2 is a component of ACVR1/BMPR2 (complex). PMID 7791754
7. BMPR2 is a component of BMPR1A/1B/2 (complex). PMID 7791754
8. BMPR2 up-regulates BMPR1A by phosphorylation; acting in BMPR1A/1B/2; target in BMPR1A/1B/2. PMID 18756288
9. BMPR2 up-regulates BMPR1B by phosphorylation; acting in BMPR1A/1B/2; target in BMPR1A/1B/2. PMID 18756288